HxcS probable type II secretion system protein (hxcS, PA0687)

Organism: Pseudomonas aeruginosa PAO1
General function: protein secretion by the type II secretion system
Specific function: protein transporter activity

Gene Ontology
Component: type II protein secretion system complex
Function: protein transporter activity
Process: protein secretion by the type II secretion system